ercc6 (ZFIN:ZDB-GENE-070228-1)
GO-CAM causal activity model. Organism: Danio rerio.

Annotated activities:
- ercc6 acts causally upstream of or within response to UV [mutant phenotype: PMID 31546172]
- ercc6 acts causally upstream of or within DNA damage response [mutant phenotype: PMID 26100862]